Pathway figure: Assessment of Temporal Effects of a Mud Volcanic Eruption on the Bacterial Community and Their Predicted Metabolic Functions in the Mud Volcanic Sites of Niaosong, Southern Taiwan
Paper: Assessment of Temporal Effects of a Mud Volcanic Eruption on the Bacterial Community and Their Predicted Metabolic Functions in the Mud Volcanic Sites of Niaosong, Southern Taiwan. Ho-Chuan Hsu, et al. Microorganisms. 2021 Nov;9(11):2315. PMC8622063, F9

Caption: PCoA ordination triplots denoting the relationship of bacterial genera (yellow arrow), functional pathways (green arrow), and physicochemical properties of the samples (red arrow) with the sampling period (orange triangles denote the initial period, purple circles denote the mid period, and blue stars denote the long period) using CANOCO 5. Arrows indicate directions of maximum variation of environmental variables; the length of the arrows indicates their importance. Abbreviations used in the figure are as follows: 5DE: (5Z)-dodec-5-enoate biosynthesis; PB: palmitoleate biosynthesis I; OB: oleate biosynthesis IV; DE: 4-deoxy-L-threo-hex-4-enopyranuronate degradation; GX: super pathway of glucose and xylose degradation; SB: stearate biosynthesis II; U7: ubiquinol-7 biosynthesis; U8: ubiquinol-8 biosynthesis; U9: ubiquinol-9 biosynthesis; U10: ubiquinol-10 biosynthesis; TA: total alkalinity; TDS: total dissolved solids. Mv-NsD1, Mv-NsD4, and Mv-NsD8: initial period; Mv-NsD96: mid period; Mv-NsD150: long period.
